Amelx (MGI:MGI:88005)
GO-CAM causal activity model. Organism: Mus musculus.

Annotated activities:
- Amelx has identical protein binding [PMID 23896516]
- Amelx has protein binding; input Bag6 [PMID 11063033]
Other statements:
- Amelx (located in basement membrane (part of embryo)) [PMID 18757743]